Beta-1,4-galactosyltransferase 4 (gene B4GALT4, UniProt O60513, HMDBP01033, locus 3q13.3); also called Beta-1,4-GalTase 4, Beta-N-acetylglucosaminyl-glycolipid beta-1,4-galactosyltransferase, Beta4Gal-T4, N-acetyllactosamine synthase, Nal synthase, UDP-Gal:beta-GlcNAc beta-1,4-galactosyltransferase 4, UDP-galactose:beta-N-acetylglucosamine beta-1,4-galactosyltransferase 4, b4Gal-T4

Organism: Homo sapiens
EC: 2.4.1.-, 2.4.1.275, 2.4.1.90
Location: Single-pass type II membrane protein; Golgi apparatus; Golgi stack membrane
General function: Involved in transferase activity, transferring glycosyl groups
Specific function: Responsible for the synthesis of complex-type N-linked oligosaccharides in many glycoproteins as well as the carbohydrate moieties of glycolipids.
Domains: Galactosyl_T_2 (PF02709)

Reactions
Uridine diphosphategalactose + N-acetyl-beta-D-galactosaminyl-(1->3)-beta-D-galactosyl-(1->4)-beta-D-glucosyl-(1<->1)-ceramide = Uridine 5'-diphosphate + beta-D-galactosyl-(1->4)-N-acetyl-beta-D-galactosaminyl-(1->3)-beta-D-galactosyl-(1->4)--D-glucosyl-(1<->1)-ceramide (experimental data)
UDP-D-galactose + Lc3Cer = UDP+Paragloboside (experimental data; R05977)
UDP-D-galactose + nLc5Cer = UDP+nLc6Cer (experimental data; R06033)
UDP-D-galactose+ = UDP+ (experimental data; R07617)

Pathways
Glycosaminoglycan biosynthesis - keratan sulfate (map00533); Glycosphingolipid biosynthesis - lacto and neolacto series (map00601); protein glycosylation

Associated metabolites
Manganese; N-Acetyllactosamine; N-Acetyl-D-glucosamine (PMID 17139284, 17016423, 11948877); Uridine diphosphategalactose; Uridine 5'-diphosphate

Gene Ontology
Biological process: post-translational protein modification; protein N-linked glycosylation via asparagine; membrane lipid metabolic process; keratan sulfate biosynthetic process
Cellular component: Golgi cisterna membrane; Golgi membrane; integral to membrane
Function: catalytic activity; transferase activity; transferase activity, transferring glycosyl groups
Molecular function: galactosyltransferase activity; N-acetyllactosamine synthase activity; metal ion binding
Process: carbohydrate metabolic process; metabolic process; primary metabolic process

References
PMID 15489334, PMID 17974005, PMID 12975309, PMID 9597550, PMID 11588157, PMID 10580128, PMID 9792633